A pathway in Homo sapiens.

Steps of the pathway:
- Dopamine is converted to DOPAL (catalysed by MAO B (MAOB))
- DOPAL stimulates δ-secretase (LGMN)
- δ-secretase (LGMN) modifies δ-secretase (LGMN) {P} (catalysed by (AKT 1 (AKT1) {P}, AKT 2 (AKT2) {P}, AKT 3 (AKT3) {P}), SRPK2)
- SRPK2 cleaves SRPK2 fragment (catalysed by δ-secretase (LGMN))
- α-synuclein (SNCA) cleaves α-synuclein (1-103) fragment (catalysed by δ-secretase (LGMN))
- α-synuclein (1-103) fragment leads to Parkinson's disease
- α-synuclein (1-103) fragment binds MAO B (MAOB)
- α-synuclein (1-103) fragment inhibits TrkB (NTRK2)
- TrkB (NTRK2) inhibits C/EBP10A𝛽 (CEBPB) [nucleus]
- C/EBP10A𝛽 (CEBPB) [nucleus] binds LGMN [nucleus]
- LGMN [nucleus] -> Prolegumain (LGMN) (transcription/translation)
- Prolegumain (LGMN) cleaves δ-secretase (LGMN) (Self-cleavage)
- SET cleaves SET fragment (catalysed by δ-secretase (LGMN))
- TDP-43 (TARDBP) cleaves TDP-43 fragment (catalysed by δ-secretase (LGMN))
- TDP-43 fragment leads to (Frontotemporal dementia, Amyotrophic lateral sclerosis)
- (AKT 2 (AKT2), AKT 3 (AKT3), AKT 1 (AKT1)) modifies (AKT 1 (AKT1) {P}, AKT 2 (AKT2) {P}, AKT 3 (AKT3) {P}) (catalysed by TrkB (NTRK2))
- BDNF binds TrkB (NTRK2)
- PP2A (PPP2CB) modifies PP2A (PPP2CB) {A} (inhibited by SET fragment)
- APP is converted to Amyloid-beta (catalysed by δ-secretase (LGMN))
- Amyloid-beta stimulates LGMN [nucleus]
- Amyloid-beta leads to Alzheimer's disease
- Microtubule-associated protein tau (MAPT) {P} modifies Microtubule-associated protein tau (MAPT) (inhibited by SET fragment)
- Microtubule-associated protein tau (MAPT) modifies Microtubule-associated protein tau (MAPT) {P} (inhibited by PP2A (PPP2CB) {A})
- Microtubule-associated protein tau (MAPT) cleaves Tau (1-368) fragment (catalysed by δ-secretase (LGMN))
- Tau (1-368) fragment inhibits TrkB (NTRK2)
- Tau (1-368) fragment binds STAT1 [nucleus]
- Tau (1-368) fragment leads to Alzheimer's disease
- STAT1 [nucleus] stimulates BACE1 [nucleus]
- BACE1 [nucleus] stimulates Amyloid-beta

Gene products (17): AKT2, LGMN, MAPT, APP, PPP2CB, STAT1, NTRK2, BDNF, BACE1, SET, AKT3, CEBPB, TARDBP, MAOB, SNCA, SRPK2, AKT1

Small molecules: Amyloid-beta (CHEBI:64645), Dopamine (CHEBI:18243), DOPAL (ChEBI 27978)

Pathway name: Involvement of δ-secretase in neurodegenerative diseases
Organism: Homo sapiens. WikiPathways WP5372.
Classified as: amyotrophic lateral sclerosis pathway; Parkinson's disease; amyotrophic lateral sclerosis; neurodegenerative disease; Alzheimer's disease; Alzheimer's disease pathway; neurodegenerative pathway; frontotemporal dementia; Parkinson's disease pathway; neuron

Mammalian asparagine endopeptidase, also known as δ-secretase, is a key player in a number of neurodegenerative illnesses, including Alzheimer's, Parkinson's or ALS. The enzyme can get activated in the aging brain and starts to cleave amyloid precursor protein (APP) and promotes the production of amyloid-β (Aβ). δ-secretase also breaks down tau, alpha-synuclein, SET, and TAR DNA-binding protein 43, generating neurotoxic fragments and impairing their physiological processes. Each fragment has either been identified in patient samples with the relevant disease or has undergone testing to determine whether it can cause the disease pathology.
This pathway is based on Figure 1 from the paper:"δ-secretase in neurodegenerative diseases: mechanisms, regulators and therapeutic opportunities. Published by Zhang Z, Tian Y, Ye K.

Diagram labels: More prone to aggregation -> neurotoxic effect; Aggregation; Phosphorylated by SRPK2: promote enzymatic activity; Phosphorylated by AKT: inhibit enzymatic activation; Cleaved SRPK2 increases nuclear translocation and kinase activity -> promoting tau aggregation; Blocked TrkB -> increased delta-secretase expression, fragmentation of APP and tau, blockage of neuronal signals -> neuronal cell death; TDP-43: aggregation in inclusion bodies; SET fragment: hyperphosphorylation -> tau aggregation via PP2A inhibition; Tau (1-368) fragment: more prone to phosphorylation; Amyloid-beta promotes δ-secretase expression
Notes on components:
- Prolegumain (LGMN): Precursor of δ-secretase
- Prolegumain (LGMN): Activation by self-cleavage
- δ-secretase (LGMN) {P}: Phosphorylated
- Microtubule-associated protein tau (MAPT) {P}: Phosphorylated
- C/EBP10A𝛽 (CEBPB): Only a part of the protein (less amino acids)
- AKT 1 (AKT1) {P}: Phosphorylated
- AKT 2 (AKT2) {P}: Phosphorylated
- AKT 3 (AKT3) {P}: Phosphorylated
References:
- Liu C et al. (2013) How it all started: tau and protein phosphatase 2A. J Alzheimers Dis. PMID 23948891
- Zhang Z et al. (2020) δ-secretase in neurodegenerative diseases: mechanisms, regulators and therapeutic opportunities. Transl Neurodegener. PMID 31911834